A compound

Properties:
Formula: C20H26N2. C4H4O4
Exact mass: 410.2206
Mol weight: 410.51

Name of this compound: Trimipramine maleate
KEGG compound C14029

Comment:
Same as: D02408

Cross-references:
CAS: 521-78-8
PubChem: 854270
ChEBI: 35030
J-GLOBAL: J345.199B
